sulfoquinovosyl diacylglycerides and sulfoquinovosyl glycerol degradation

Organism: Escherichia coli K-12 MG1655
Source: EcoCyc 27.1

Steps:
1. 1-(α-D-sulfoquinovosyl)glycerol + H2O => 6-sulfo-α-D-quinovose + glycerol (EC 3.2.1.199; RXN-17701)
   enzyme: sulfoquinovosidase, encoded by yihQ (b3878); evidence: experimental, PMID 26878550, 30276262. Note: Kinetic parameters were measured with the chromogenic substrate para-nitrophenyl α-D-sulfoquinovoside (PNPSQ), yielding a kcat of 32.7 s1 and KM of 0.15 mM [PMID 30276262].
2. a sulfoquinovosyldiacylglycerol + H2O => 6-sulfo-α-D-quinovose + a 1,2-diglyceride (EC 3.2.1.199; RXN-17700)
   enzyme: sulfoquinovosidase, encoded by yihQ (b3878); evidence: experimental, PMID 26878550. Note: Kinetic parameters were measured with the chromogenic substrate para-nitrophenyl α-sulfoquinovoside, yielding a kcat of 14.3 s1 and KM of 0.22 mM [PMID 26878550].

Genes (1): yihQ

Identifier: PWY-8351
Pathway class: Fatty Acid and Lipids Degradation
Linked pathways: 6-sulfo-α-D-quinovose -> Sulfoquinovose Degradation
